Organism: Helicobacter pylori (strain J99 / ATCC 700824) (Campylobacter pylori J99)

Sub-pathway: L-isoleucine from 2-oxobutanoate
Step 2 of 4: Ketol-acid reductoisomerase (NADP(+)), gene ilvC (jhp_0313), UniProt Q9ZMA9, EC 1.1.1.86
  (2R)-2,3-dihydroxy-3-methylbutanoate + NADP(+) = (2S)-2-acetolactate + NADPH + H(+) [RHEA:22068]
  (2R,3R)-2,3-dihydroxy-3-methylpentanoate + NADP(+) = (S)-2-ethyl-2-hydroxy-3-oxobutanoate + NADPH + H(+) [RHEA:13493]
  Cofactors: Mg(2+)
  Evidence for the pathway: by sequence model
Step 4 of 4: Branched-chain-amino-acid aminotransferase, gene ilvE (jhp_1361), UniProt Q9ZJF1, EC 2.6.1.42
  L-leucine + 2-oxoglutarate = 4-methyl-2-oxopentanoate + L-glutamate [RHEA:18321]
  L-isoleucine + 2-oxoglutarate = (S)-3-methyl-2-oxopentanoate + L-glutamate [RHEA:24801]
  L-valine + 2-oxoglutarate = 3-methyl-2-oxobutanoate + L-glutamate [RHEA:24813]
  Cofactors: pyridoxal 5'-phosphate

Pathway: L-isoleucine biosynthesis (amino-acid biosynthesis) in Helicobacter pylori (strain J99 / ATCC 700824) (Campylobacter pylori J99).
